Ccl4 (MGI:MGI:98261)
GO-CAM causal activity model. Organism: Mus musculus.

Annotated activities:
- Ccl4 acts causally upstream of or within cellular response to xenobiotic stimulus [PMID 24486487]
- Ccl4 has protein binding; input Ccr1 [PMID 7594543]
Other statements:
- Ccl4 (located in extracellular region) [PMID 22960654]